Pathway: menaquinone biosynthesis
Organism: Histophilus somni (strain 129Pt) (Haemophilus somnus)

Class: Quinol/quinone metabolism

Member: 2-succinyl-5-enolpyruvyl-6-hydroxy-3-cyclohexene-1-carboxylate synthase, gene menD (HS_0617), UniProt Q0I316, EC 2.2.1.9
  isochorismate + 2-oxoglutarate + H(+) = 5-enolpyruvoyl-6-hydroxy-2-succinyl-cyclohex-3-ene-1-carboxylate + CO2 [RHEA:25593]
  Cofactors: Mg(2+), Mn(2+), thiamine diphosphate
  Evidence for the pathway: by sequence model
